Organisms with evidence: Streptomyces griseus, Synechococcus elongatus PCC 7942 = FACHB-805, Phaffia rhodozyma, Myxococcus xanthus, Rhodobacter capsulatus, Arabidopsis thaliana, Narcissus pseudonarcissus, Zea mays, Botryococcus braunii
Source: MetaCyc

Reaction steps:
1. 2 geranylgeranyl diphosphate => prephytoene diphosphate + diphosphate (EC 2.5.1.32)
   enzyme: bifunctional phytoene synthase/lycopene cyclase [Streptomyces griseus], encoded by crtB (P54977)
   enzyme: bifunctional phytoene synthase/lycopene cyclase [Synechococcus elongatus], encoded by crtB (Synpcc7942_1984)
   enzyme: bifunctional phytoene synthase/lycopene cyclase [Xanthophyllomyces dendrorhous], encoded by crtYB (Q7Z859)
   enzyme: bifunctional phytoene synthase/lycopene cyclase [Myxococcus xanthus], encoded by crtB (Q50892)
   enzyme: bifunctional phytoene synthase/lycopene cyclase [Rhodobacter capsulatus], encoded by crtB (RCAP_rcc00680)
   enzyme: bifunctional phytoene synthase/lycopene cyclase [Arabidopsis thaliana], encoded by PSY (At5g17230)
   enzyme: bifunctional phytoene synthase/lycopene cyclase [Narcissus pseudonarcissus], encoded by PSY (P53797); located in thylakoid membrane
   enzyme: bifunctional phytoene synthase/lycopene cyclase [Zea mays], encoded by PSY1 (ZEAMMB73_Zm00001d036345)
   enzyme: bifunctional phytoene synthase/lycopene cyclase [Botryococcus braunii], encoded by LOS (A0A142ZC57)
2. prephytoene diphosphate + NADPH + H+ => lycopaoctaene + NADP+ + diphosphate
   enzyme: lycopaoctaene synthase [Botryococcus braunii], encoded by LOS (A0A142ZC57)
3. lycopaoctaene + 2 reduced unknown electron carrier => (2E6E,10E,14E,18E,22E)-lycopahexaene + 2 oxidized unknown electron carrier
   no enzyme is linked to this step in the database
4. (2E6E,10E,14E,18E,22E)-lycopahexaene + a reduced unknown electron carrier => (2E,6E,10E,14E,18E)-lycopapentaene + an oxidized unknown electron carrier
   no enzyme is linked to this step in the database
5. (2E,6E,10E,14E,18E)-lycopapentaene + a reduced unknown electron carrier => (2E,10E,14E,18E)-lycopatetraene + an oxidized unknown electron carrier
   no enzyme is linked to this step in the database
6. (2E,10E,14E,18E)-lycopatetraene + a reduced unknown electron carrier => (2E,14E,18E)-lycopatriene + an oxidized unknown electron carrier
   no enzyme is linked to this step in the database
7. (2E,14E,18E)-lycopatriene + a reduced unknown electron carrier => (14E,18E)-lycopadiene + an oxidized unknown electron carrier
   no enzyme is linked to this step in the database

Genes (5): crtB, crtYB, PSY, PSY1, LOS

Pathway name: lycopadiene biosynthesis

Identifier: PWY-7943
Pathway class: Olefin Biosynthesis; Tetraterpenoid Biosynthesis
Expected taxonomic range: Botryococcus
Expected taxonomic range: Botryococcaceae
